One subsystem of Streptomyces_clavuligerus_model_Sclav_iLT1021_xml (BioModels MODEL2408210002), a genome-scale metabolic model of Streptomyces clavuligerus: 286 reactions and 105 genes (part 1 of 2).

- 4 H+ [extracellular] + ADP C10H12N5O10P2 [cytoplasm] + Phosphate [cytoplasm] <=> ATP C10H12N5O13P3 [cytoplasm] + 3 H+ [cytoplasm] + H2O [cytoplasm]. Rxn0144, encoded by SCLAV4265 and SCLAV4266 and SCLAV4267 and SCLAV4268 and SCLAV4269 and SCLAV4270 and SCLAV4271 and SCLAV4272.
- H2O [cytoplasm] + Diphosphate [cytoplasm] => H+ [extracellular] + 2 Phosphate [cytoplasm]. Rxn0146, encoded by SCLAV0215 or SCLAV2418 or SCLAV2539.
- 4-Aminobutanoate [extracellular] + H+ [extracellular] => H+ [cytoplasm] + 4-Aminobutanoate [cytoplasm]. Rxn0378, no gene assigned.
- 4-Aminobutanoate [extracellular] <=> 4-Aminobutanoate [cytoplasm]. Rxn1161, no gene assigned.
- N-Acetyl-D-glucosamine [extracellular] + Phosphoenolpyruvate [cytoplasm] => Pyruvate [cytoplasm] + N-Acetyl-D-glucosamine 6-phosphate [cytoplasm]. Rxn0381, encoded by SCLAV0623 and SCLAV2017 and SCLAV3275 and SCLAV0624 or SCLAV2018.
- Pyruvate [extracellular] <=> Pyruvate [cytoplasm]. Rxn1259, no gene assigned.
- Aerobactin [extracellular] + ATP C10H12N5O13P3 [cytoplasm] + H2O [cytoplasm] => H+ [cytoplasm] + ADP C10H12N5O10P2 [cytoplasm] + Phosphate [cytoplasm] + Aerobactin [cytoplasm]. Rxn0445, encoded by SCLAV0393 or SCLAV0397 or SCLAV0997 or SCLAV1010 or SCLAV1502 or SCLAV2023 or SCLAV4726 or SCLAV5399 or SCLAVp1592 or SCLAV1306 or SCLAV1700 or SCLAV3284 or SCLAV3314 or SCLAV4663 or SCLAV5028.
- Coprogen [extracellular] + ATP C10H12N5O13P3 [cytoplasm] + H2O [cytoplasm] => H+ [cytoplasm] + ADP C10H12N5O10P2 [cytoplasm] + Phosphate [cytoplasm] + Coprogen [cytoplasm]. Rxn0462, encoded by SCLAV0393 or SCLAV0397 or SCLAV0997 or SCLAV1010 or SCLAV1502 or SCLAV2023 or SCLAV4726 or SCLAV5399 or SCLAVp1592 or SCLAV1306 or SCLAV1700 or SCLAV3284 or SCLAV3314 or SCLAV4663 or SCLAV5028.
- ATP C10H12N5O13P3 [cytoplasm] + H2O [cytoplasm] + Cu+ [cytoplasm] => Cu+ [extracellular] + H+ [cytoplasm] + ADP C10H12N5O10P2 [cytoplasm] + Phosphate [cytoplasm]. Rxn0470, encoded by SCLAV0393 or SCLAV0397 or SCLAV0997 or SCLAV1010 or SCLAV1502 or SCLAV2023 or SCLAV4726 or SCLAV5399 or SCLAVp1592 or SCLAV1306 or SCLAV1700 or SCLAV3284 or SCLAV3314 or SCLAV4663 or SCLAV5028.
- Trehalose [extracellular] + Phosphoenolpyruvate [cytoplasm] => Pyruvate [cytoplasm] + Alpha,alpha'-Trehalose 6-phosphate [cytoplasm]. rxn tre3, encoded by SCLAV0623 or SCLAV2018.
- Dodecanoate (n-C12:0) [extracellular] + H+ [extracellular] + ATP C10H12N5O13P3 [cytoplasm] + CoA [cytoplasm] => H+ [cytoplasm] + Diphosphate [cytoplasm] + AMP C10H12N5O7P [cytoplasm] + Dodecanoyl-CoA (n-C12:0CoA) [cytoplasm]. Rxn0527, encoded by SCLAV0168 or SCLAV1345 or SCLAV1733 or SCLAV0449 or SCLAV0482 or SCLAV1648 or SCLAV2281 or SCLAV2342 or SCLAV4749 or SCLAV4750 or SCLAV5114 or SCLAV5271 or SCLAV5462 or SCLAVp0295 or SCLAVp1183 or SCLAVp1274 or SCLAVp1303 or SCLAVp1327 or SCLAVp1335 or SCLAVp1340 or SCLAVp1341.
- H+ [extracellular] + Tetradecanoate (n-C14:0) [extracellular] + ATP C10H12N5O13P3 [cytoplasm] + CoA [cytoplasm] => H+ [cytoplasm] + Diphosphate [cytoplasm] + AMP C10H12N5O7P [cytoplasm] + Tetradecanoyl-CoA (n-C14:0CoA) [cytoplasm]. Rxn0528, encoded by SCLAV0168 or SCLAV1345 or SCLAV1733 or SCLAV0449 or SCLAV0482 or SCLAV1648 or SCLAV2281 or SCLAV2342 or SCLAV4749 or SCLAV4750 or SCLAV5114 or SCLAV5271 or SCLAV5462 or SCLAVp0295 or SCLAVp1183 or SCLAVp1274 or SCLAVp1303 or SCLAVp1327 or SCLAVp1335 or SCLAVp1340 or SCLAVp1341.
- H+ [extracellular] + Tetradecenoate (n-C14:1) [extracellular] + ATP C10H12N5O13P3 [cytoplasm] + CoA [cytoplasm] => H+ [cytoplasm] + Diphosphate [cytoplasm] + AMP C10H12N5O7P [cytoplasm] + Tetradecenoyl-CoA (n-C14:1CoA) [cytoplasm]. Rxn0529, encoded by SCLAV0168 or SCLAV1345 or SCLAV1733 or SCLAV0449 or SCLAV0482 or SCLAV1648 or SCLAV2281 or SCLAV2342 or SCLAV4749 or SCLAV4750 or SCLAV5114 or SCLAV5271 or SCLAV5462 or SCLAVp0295 or SCLAVp1183 or SCLAVp1274 or SCLAVp1303 or SCLAVp1327 or SCLAVp1335 or SCLAVp1340 or SCLAVp1341.
- H+ [extracellular] + Hexadecanoate (n-C16:0) [extracellular] + ATP C10H12N5O13P3 [cytoplasm] + CoA [cytoplasm] => H+ [cytoplasm] + Diphosphate [cytoplasm] + AMP C10H12N5O7P [cytoplasm] + Palmitoyl-CoA (n-C16:0CoA) [cytoplasm]. Rxn0530, encoded by SCLAV0168 or SCLAV1345 or SCLAV1733 or SCLAV0449 or SCLAV0482 or SCLAV1648 or SCLAV2281 or SCLAV2342 or SCLAV4749 or SCLAV4750 or SCLAV5114 or SCLAV5271 or SCLAV5462 or SCLAVp0295 or SCLAVp1183 or SCLAVp1274 or SCLAVp1303 or SCLAVp1327 or SCLAVp1335 or SCLAVp1340 or SCLAVp1341.
- H+ [extracellular] + Hexadecenoate (n-C16:1) [extracellular] + ATP C10H12N5O13P3 [cytoplasm] + CoA [cytoplasm] => H+ [cytoplasm] + Diphosphate [cytoplasm] + AMP C10H12N5O7P [cytoplasm] + Hexadecenoyl-CoA (n-C16:1CoA) [cytoplasm]. Rxn0531, encoded by SCLAV0168 or SCLAV1345 or SCLAV1733 or SCLAV0449 or SCLAV0482 or SCLAV1648 or SCLAV2281 or SCLAV2342 or SCLAV4749 or SCLAV4750 or SCLAV5114 or SCLAV5271 or SCLAV5462 or SCLAVp0295 or SCLAVp1183 or SCLAVp1274 or SCLAVp1303 or SCLAVp1327 or SCLAVp1335 or SCLAVp1340 or SCLAVp1341.
- H+ [extracellular] + Octadecanoate (n-C18:0) [extracellular] + ATP C10H12N5O13P3 [cytoplasm] + CoA [cytoplasm] => H+ [cytoplasm] + Diphosphate [cytoplasm] + AMP C10H12N5O7P [cytoplasm] + Stearoyl-CoA (n-C18:0CoA) [cytoplasm]. Rxn0532, encoded by SCLAV0168 or SCLAV1345 or SCLAV1733 or SCLAV0449 or SCLAV0482 or SCLAV1648 or SCLAV2281 or SCLAV2342 or SCLAV4749 or SCLAV4750 or SCLAV5114 or SCLAV5271 or SCLAV5462 or SCLAVp0295 or SCLAVp1183 or SCLAVp1274 or SCLAVp1303 or SCLAVp1327 or SCLAVp1335 or SCLAVp1340 or SCLAVp1341.
- H+ [extracellular] + Octadecenoate (n-C18:1) [extracellular] + ATP C10H12N5O13P3 [cytoplasm] + CoA [cytoplasm] => H+ [cytoplasm] + Diphosphate [cytoplasm] + AMP C10H12N5O7P [cytoplasm] + Octadecenoyl-CoA (n-C18:1CoA) [cytoplasm]. Rxn0533, encoded by SCLAV0168 or SCLAV1345 or SCLAV1733 or SCLAV0449 or SCLAV0482 or SCLAV1648 or SCLAV2281 or SCLAV2342 or SCLAV4749 or SCLAV4750 or SCLAV5114 or SCLAV5271 or SCLAV5462 or SCLAVp0295 or SCLAVp1183 or SCLAVp1274 or SCLAVp1303 or SCLAVp1327 or SCLAVp1335 or SCLAVp1340 or SCLAVp1341.
- H+ [extracellular] + Hexanoate (n-C6:0) [extracellular] + ATP C10H12N5O13P3 [cytoplasm] + CoA [cytoplasm] => H+ [cytoplasm] + Diphosphate [cytoplasm] + AMP C10H12N5O7P [cytoplasm] + Hexanoyl-CoA (n-C6:0CoA) [cytoplasm]. Rxn0534, encoded by SCLAV0168 or SCLAV1345 or SCLAV1733 or SCLAV0449 or SCLAV0482 or SCLAV1648 or SCLAV2281 or SCLAV2342 or SCLAV4749 or SCLAV4750 or SCLAV5114 or SCLAV5271 or SCLAV5462 or SCLAVp0295 or SCLAVp1183 or SCLAVp1274 or SCLAVp1303 or SCLAVp1327 or SCLAVp1335 or SCLAVp1340 or SCLAVp1341.
- Ferric 2,3-dihydroxybenzoylserine [extracellular] + ATP C10H12N5O13P3 [cytoplasm] + H2O [cytoplasm] => H+ [cytoplasm] + ADP C10H12N5O10P2 [cytoplasm] + Phosphate [cytoplasm] + Ferric 2,3-dihydroxybenzoylserine [cytoplasm]. Rxn0537, encoded by SCLAV0393 or SCLAV0397 or SCLAV0997 or SCLAV1010 or SCLAV1502 or SCLAV2023 or SCLAV4726 or SCLAV5399 or SCLAVp1592.
- Fe(III)hydroxamate [extracellular] + ATP C10H12N5O13P3 [cytoplasm] + H2O [cytoplasm] => H+ [cytoplasm] + ADP C10H12N5O10P2 [cytoplasm] + Phosphate [cytoplasm] + Fe(III)hydroxamate [cytoplasm]. Rxn0538, encoded by SCLAV0393 or SCLAV0397 or SCLAV0997 or SCLAV1010 or SCLAV1502 or SCLAV2023 or SCLAV4726 or SCLAV5399 or SCLAVp1592 or SCLAV1306 or SCLAV1700 or SCLAV3284 or SCLAV3314 or SCLAV4663 or SCLAV5028.
- Ferrichrome [extracellular] + ATP C10H12N5O13P3 [cytoplasm] + H2O [cytoplasm] => H+ [cytoplasm] + ADP C10H12N5O10P2 [cytoplasm] + Phosphate [cytoplasm] + Ferrichrome [cytoplasm]. Rxn0539, encoded by SCLAV0393 or SCLAV0397 or SCLAV0997 or SCLAV1010 or SCLAV1502 or SCLAV2023 or SCLAV4726 or SCLAV5399 or SCLAVp1592 or SCLAV1306 or SCLAV1700 or SCLAV3284 or SCLAV3314 or SCLAV4663 or SCLAV5028.
- Fe-enterobactin [extracellular] + ATP C10H12N5O13P3 [cytoplasm] + H2O [cytoplasm] => H+ [cytoplasm] + ADP C10H12N5O10P2 [cytoplasm] + Phosphate [cytoplasm] + Fe-enterobactin [cytoplasm]. Rxn0540, encoded by SCLAV0393 or SCLAV0397 or SCLAV0997 or SCLAV1010 or SCLAV1502 or SCLAV2023 or SCLAV4726 or SCLAV5399 or SCLAVp1592.
- Generic ferrioxamine-Fe-III [extracellular] + ATP C10H12N5O13P3 [cytoplasm] + H2O [cytoplasm] => H+ [cytoplasm] + ADP C10H12N5O10P2 [cytoplasm] + Phosphate [cytoplasm] + Generic ferrioxamine-Fe-III [cytoplasm]. Rxn0541, encoded by SCLAV0393 or SCLAV0397 or SCLAV0997 or SCLAV1010 or SCLAV1502 or SCLAV2023 or SCLAV4726 or SCLAV5399 or SCLAVp1592 or SCLAV1306 or SCLAV1700 or SCLAV3284 or SCLAV3314 or SCLAV4663 or SCLAV5028.
- 4 H+ [cytoplasm] + NADH [cytoplasm] + Ubiquinone-8 [cytoplasm] => 3 H+ [extracellular] + NAD+ [cytoplasm] + Ubiquinol-8 [cytoplasm]. Rxn0632, encoded by SCLAV2401 and SCLAV3564 and SCLAV3566 and SCLAV3567 and SCLAV3568 and SCLAV3570 and SCLAV3571 and SCLAV3572 and SCLAV3573 and SCLAV3574 and SCLAV3575 and SCLAV3576 and SCLAV3577 and SCLAV3598 and SCLAV3599 and SCLAV3601 and SCLAV3602 and SCLAV3603 and SCLAV3604 and SCLAV3605 and SCLAV3606 and SCLAV3607 and SCLAV3565 and SCLAV3600 and SCLAV3569.
- 5-Amino-4-oxopentanoate [extracellular] + H+ [extracellular] => H+ [cytoplasm] + 5-Amino-4-oxopentanoate [cytoplasm]. Rxn0903, encoded by SCLAV4201.
- ATP C10H12N5O13P3 [cytoplasm] + H2O [cytoplasm] + Cholate c [cytoplasm] => Cholate c [extracellular] + H+ [cytoplasm] + ADP C10H12N5O10P2 [cytoplasm] + Phosphate [cytoplasm]. Rxn0904, encoded by SCLAV2932.
- ATP C10H12N5O13P3 [cytoplasm] + H2O [cytoplasm] + Glycocholate [cytoplasm] => Glycocholate [extracellular] + H+ [cytoplasm] + ADP C10H12N5O10P2 [cytoplasm] + Phosphate [cytoplasm]. Rxn0905, encoded by SCLAV2932.
- Thiamin [extracellular] + ATP C10H12N5O13P3 [cytoplasm] + H2O [cytoplasm] => H+ [cytoplasm] + ADP C10H12N5O10P2 [cytoplasm] + Phosphate [cytoplasm] + Thiamin [cytoplasm]. Rxn0940, no gene assigned.
- Maltose C12H22O11 [extracellular] + ATP C10H12N5O13P3 [cytoplasm] + H2O [cytoplasm] => H+ [cytoplasm] + ADP C10H12N5O10P2 [cytoplasm] + Maltose C12H22O11 [cytoplasm] + Phosphate [cytoplasm]. Rxn1033, encoded by SCLAV1448.
- Phosphate [extracellular] + ATP C10H12N5O13P3 [cytoplasm] + H2O [cytoplasm] => H+ [cytoplasm] + ADP C10H12N5O10P2 [cytoplasm] + 2 Phosphate [cytoplasm]. Rxn1034, encoded by SCLAV3166.
- H+ [extracellular] + Phosphate [extracellular] <=> H+ [cytoplasm] + Phosphate [cytoplasm]. Rxn1035, no gene assigned.
- H+ [extracellular] + Sodium [cytoplasm] => Sodium [extracellular] + H+ [cytoplasm]. Rxn1037, encoded by SCLAV1281.
- 2 H+ [extracellular] + Sodium [cytoplasm] => Sodium [extracellular] + 2 H+ [cytoplasm]. Rxn1038, no gene assigned.
- 3 H+ [extracellular] + 2 Sodium [cytoplasm] => 2 Sodium [extracellular] + 3 H+ [cytoplasm]. Rxn1039, no gene assigned.
- L-Alanine [extracellular] + H+ [extracellular] => H+ [cytoplasm] + L-Alanine [cytoplasm]. Rxn1043, no gene assigned.
- 5.026 ATP C10H12N5O13P3 [cytoplasm] + 0.973 Glycine [cytoplasm] + 1.14 26dap_M [cytoplasm] + 0.95 L-Alanine [cytoplasm] + 1.014 D-Glutamate [cytoplasm] + 1.9 D-Alanyl-D-alanine [cytoplasm] + 1.197 UDP-N-acetyl-D-glucosamine [cytoplasm] + 1.007 UDP-N-acetylmuramate [cytoplasm] => 0.95 D-Alanine [extracellular] + 5.026 ADP C10H12N5O10P2 [cytoplasm] + 5.026 Phosphate [cytoplasm] + 1.007 UMP C9H11N2O9P [cytoplasm] + 1.197 UDP C9H11N2O12P2 [cytoplasm] + PEPTIDOGLYCAN [cytoplasm]. Rxn0956, no gene assigned.
- D-Alanine [extracellular] + H+ [extracellular] => H+ [cytoplasm] + D-Alanine [cytoplasm]. Rxn1063, no gene assigned.
- D-Alanine [extracellular] <=> D-Alanine [cytoplasm]. Rxn1190, no gene assigned.
- UMP C9H11N2O9P [extracellular] <=> UMP C9H11N2O9P [cytoplasm]. Rxn1281, no gene assigned.
- L-Alanine [extracellular] <=> L-Alanine [cytoplasm]. Rxn1173, no gene assigned.
- ATP C10H12N5O13P3 [cytoplasm] + H2O [cytoplasm] + Arsenite [cytoplasm] => Arsenite [extracellular] + H+ [cytoplasm] + ADP C10H12N5O10P2 [cytoplasm] + Phosphate [cytoplasm]. Rxn1045, no gene assigned.
- L-Aspartate [extracellular] + 2 H+ [extracellular] => 2 H+ [cytoplasm] + L-Aspartate [cytoplasm]. Rxn1046, no gene assigned.
- L-Aspartate [extracellular] <=> L-Aspartate [cytoplasm]. Rxn1178, no gene assigned.
- L-Aspartate [extracellular] + H+ [extracellular] => H+ [cytoplasm] + L-Aspartate [cytoplasm]. Rxn1047, no gene assigned.
- Beta-Alanine [extracellular] + H+ [extracellular] => H+ [cytoplasm] + Beta-Alanine [cytoplasm]. Rxn1049, no gene assigned.
- Beta-Alanine [extracellular] <=> Beta-Alanine [cytoplasm]. Rxn1179, no gene assigned.
- Butanesulfonate [extracellular] + ATP C10H12N5O13P3 [cytoplasm] + H2O [cytoplasm] => H+ [cytoplasm] + ADP C10H12N5O10P2 [cytoplasm] + Phosphate [cytoplasm] + Butanesulfonate [cytoplasm]. Rxn1050, no gene assigned.
- H+ [extracellular] + Calcium [cytoplasm] => Calcium [extracellular] + H+ [cytoplasm]. Rxn1051, encoded by SCLAV0167.
- ATP C10H12N5O13P3 [cytoplasm] + H2O [cytoplasm] + Cadmium [cytoplasm] => Cadmium [extracellular] + H+ [cytoplasm] + ADP C10H12N5O10P2 [cytoplasm] + Phosphate [cytoplasm]. Rxn1052, no gene assigned.
- H+ [extracellular] + Cadmium [cytoplasm] => Cadmium [extracellular] + H+ [cytoplasm]. Rxn1053, no gene assigned.
- Choline C5H14NO [extracellular] + ATP C10H12N5O13P3 [cytoplasm] + H2O [cytoplasm] => H+ [cytoplasm] + ADP C10H12N5O10P2 [cytoplasm] + Phosphate [cytoplasm] + Choline C5H14NO [cytoplasm]. Rxn1054, encoded by SCLAVp1001.
- Choline C5H14NO [extracellular] <=> Choline C5H14NO [cytoplasm]. Rxn1181, no gene assigned.
- Choline C5H14NO [extracellular] + H+ [extracellular] => H+ [cytoplasm] + Choline C5H14NO [cytoplasm]. Rxn1055, no gene assigned.
- ATP C10H12N5O13P3 [cytoplasm] + H2O [cytoplasm] + Core oligosaccharide lipid A [cytoplasm] => Core oligosaccharide lipid A [extracellular] + H+ [cytoplasm] + ADP C10H12N5O10P2 [cytoplasm] + Phosphate [cytoplasm]. Rxn1060, no gene assigned.
- ATP C10H12N5O13P3 [cytoplasm] + H2O [cytoplasm] + Copper [cytoplasm] => Copper [extracellular] + H+ [cytoplasm] + ADP C10H12N5O10P2 [cytoplasm] + Phosphate [cytoplasm]. Rxn1061, no gene assigned.
- H+ [extracellular] + D-Serine [extracellular] => H+ [cytoplasm] + D-Serine [cytoplasm]. Rxn1064, no gene assigned.
- H+ [extracellular] + Enterochelin [cytoplasm] => Enterochelin [extracellular] + H+ [cytoplasm]. Rxn1067, no gene assigned.
- Fumarate [extracellular] + 2 H+ [extracellular] => 2 H+ [cytoplasm] + Fumarate [cytoplasm]. Rxn1068, no gene assigned.
- Fumarate [extracellular] <=> Fumarate [cytoplasm]. Rxn1206, no gene assigned.
- Sn-Glycero-3-phosphocholine [extracellular] + ATP C10H12N5O13P3 [cytoplasm] + H2O [cytoplasm] => H+ [cytoplasm] + ADP C10H12N5O10P2 [cytoplasm] + Phosphate [cytoplasm] + Sn-Glycero-3-phosphocholine [cytoplasm]. Rxn1069, no gene assigned.
- Sn-Glycero-3-phosphoethanolamine [extracellular] + ATP C10H12N5O13P3 [cytoplasm] + H2O [cytoplasm] => H+ [cytoplasm] + ADP C10H12N5O10P2 [cytoplasm] + Phosphate [cytoplasm] + Sn-Glycero-3-phosphoethanolamine [cytoplasm]. Rxn1070, no gene assigned.
- Glycerophosphoglycerol [extracellular] + ATP C10H12N5O13P3 [cytoplasm] + H2O [cytoplasm] => H+ [cytoplasm] + ADP C10H12N5O10P2 [cytoplasm] + Phosphate [cytoplasm] + Glycerophosphoglycerol [cytoplasm]. Rxn1071, no gene assigned.
- Sn-Glycero-3-phospho-1-inositol [extracellular] + ATP C10H12N5O13P3 [cytoplasm] + H2O [cytoplasm] => H+ [cytoplasm] + ADP C10H12N5O10P2 [cytoplasm] + Phosphate [cytoplasm] + Sn-Glycero-3-phospho-1-inositol [cytoplasm]. Rxn1072, no gene assigned.
- Glycerophosphoserine [extracellular] + ATP C10H12N5O13P3 [cytoplasm] + H2O [cytoplasm] => H+ [cytoplasm] + ADP C10H12N5O10P2 [cytoplasm] + Phosphate [cytoplasm] + Glycerophosphoserine [cytoplasm]. Rxn1073, no gene assigned.
- D-Galactarate [extracellular] + H+ [extracellular] <=> H+ [cytoplasm] + D-Galactarate [cytoplasm]. Rxn1074, no gene assigned.
- D-Glucose [extracellular] + H2O [extracellular] + Ubiquinone-8 [cytoplasm] => D-Gluconate [extracellular] + H+ [extracellular] + Ubiquinol-8 [cytoplasm]. Rxn1075, no gene assigned.
- D-Gluconate [extracellular] + H+ [extracellular] <=> H+ [cytoplasm] + D-Gluconate [cytoplasm]. Rxn1076, no gene assigned.
- D-Gluconate [cytoplasm] <=> D-Gluconate [extracellular]. Rxn1214, no gene assigned.
- D-Glucarate [extracellular] + H+ [extracellular] <=> H+ [cytoplasm] + D-Glucarate [cytoplasm]. Rxn1077, no gene assigned.
- D-Glyceraldehyde [extracellular] <=> D-Glyceraldehyde [cytoplasm]. Rxn1079, no gene assigned.
- Glycine betaine [extracellular] + ATP C10H12N5O13P3 [cytoplasm] + H2O [cytoplasm] => H+ [cytoplasm] + ADP C10H12N5O10P2 [cytoplasm] + Phosphate [cytoplasm] + Glycine betaine [cytoplasm]. Rxn1080, encoded by SCLAV2404 or SCLAV5428 or SCLAV5575.
- Glycerol 3-phosphate [extracellular] + ATP C10H12N5O13P3 [cytoplasm] + H2O [cytoplasm] => H+ [cytoplasm] + Glycerol 3-phosphate [cytoplasm] + ADP C10H12N5O10P2 [cytoplasm] + Phosphate [cytoplasm]. Rxn1081, no gene assigned.
- Glycerol 3-phosphate [extracellular] <=> Glycerol 3-phosphate [cytoplasm]. Rxn1217, no gene assigned.
- Glycolate C2H3O3 [extracellular] + Sodium [extracellular] => Glycolate C2H3O3 [cytoplasm] + Sodium [cytoplasm]. Rxn1083, encoded by SCLAV1037.
- Glycolate C2H3O3 [extracellular] <=> Glycolate C2H3O3 [cytoplasm]. Rxn1219, no gene assigned.
- Glycerol [cytoplasm] <=> Glycerol [extracellular]. Rxn1084, encoded by SCLAV0631 or SCLAV0877.
- Glycine [extracellular] + H+ [extracellular] => H+ [cytoplasm] + Glycine [cytoplasm]. Rxn1085, no gene assigned.
- Glycine [extracellular] <=> Glycine [cytoplasm]. Rxn1220, no gene assigned.
- ATP C10H12N5O13P3 [cytoplasm] + H2O [cytoplasm] + Mercury charged 2 Hg [cytoplasm] => Mercury charged 2 Hg [extracellular] + H+ [cytoplasm] + ADP C10H12N5O10P2 [cytoplasm] + Phosphate [cytoplasm]. Rxn1086, no gene assigned.
- H+ [extracellular] + Mercury charged 2 Hg [cytoplasm] => Mercury charged 2 Hg [extracellular] + H+ [cytoplasm]. Rxn1087, no gene assigned.
- Myo-Inositol [extracellular] + Sodium [extracellular] => Myo-Inositol [cytoplasm] + Sodium [cytoplasm]. Rxn1090, no gene assigned.
- Myo-Inositol [extracellular] <=> Myo-Inositol [cytoplasm]. Rxn1233, no gene assigned.
- Isethionic acid [extracellular] + ATP C10H12N5O13P3 [cytoplasm] + H2O [cytoplasm] => H+ [cytoplasm] + ADP C10H12N5O10P2 [cytoplasm] + Phosphate [cytoplasm] + Isethionic acid [cytoplasm]. Rxn1091, no gene assigned.
- ATP C10H12N5O13P3 [cytoplasm] + H2O [cytoplasm] + KDO(2)-lipid IV(A) [cytoplasm] => KDO(2)-lipid IV(A) [extracellular] + H+ [cytoplasm] + ADP C10H12N5O10P2 [cytoplasm] + Phosphate [cytoplasm]. Rxn1092, no gene assigned.
- ATP C10H12N5O13P3 [cytoplasm] + H2O [cytoplasm] + KDO(2)-lipid (A) [cytoplasm] => KDO(2)-lipid (A) [extracellular] + H+ [cytoplasm] + ADP C10H12N5O10P2 [cytoplasm] + Phosphate [cytoplasm]. Rxn1096, no gene assigned.
- ATP C10H12N5O13P3 [cytoplasm] + H2O [cytoplasm] + Cold adapted KDO(2)-lipid (A) [cytoplasm] => Cold adapted KDO(2)-lipid (A) [extracellular] + H+ [cytoplasm] + ADP C10H12N5O10P2 [cytoplasm] + Phosphate [cytoplasm]. Rxn1097, no gene assigned.
- 2 H+ [extracellular] + D-Malate [extracellular] => 2 H+ [cytoplasm] + D-Malate [cytoplasm]. Rxn1098, no gene assigned.
- 2 H+ [extracellular] + L-Malate [extracellular] => 2 H+ [cytoplasm] + L-Malate [cytoplasm]. Rxn1099, no gene assigned.
- L-Malate [extracellular] <=> L-Malate [cytoplasm]. Rxn1239, no gene assigned.
- Magnesium [extracellular] => Magnesium [cytoplasm]. Rxn1100, encoded by SCLAV0891.
- Magnesium [extracellular] + ATP C10H12N5O13P3 [cytoplasm] + H2O [cytoplasm] => H+ [cytoplasm] + ADP C10H12N5O10P2 [cytoplasm] + Phosphate [cytoplasm] + Magnesium [cytoplasm]. Rxn1101, no gene assigned.
- 2 Undecaprenyl-diphospho-N-acetylmuramoyl-(N-acetylglucosamine)-L-ala-D-glu-meso-2,6-diaminopimeloyl-D-ala-D-ala [cytoplasm] => Two linked disacharide pentapeptide murein units (uncrosslinked, middle of chain) [extracellular] + 2 H+ [cytoplasm] + 2 Undecaprenyl diphosphate [cytoplasm]. Rxn1104, no gene assigned.
- Two linked disacharide pentapeptide murein units (uncrosslinked, middle of chain) [extracellular] + Undecaprenyl-diphospho-N-acetylmuramoyl-(N-acetylglucosamine)-L-ala-D-glu-meso-2,6-diaminopimeloyl-D-ala-D-ala [cytoplasm] => Three linked disacharide pentapeptide murein units (uncrosslinked, middle of chain) [extracellular] + H+ [cytoplasm] + Undecaprenyl diphosphate [cytoplasm]. Rxn1105, no gene assigned.
- Ammonium [extracellular] <=> Ammonium [cytoplasm]. Rxn1106, encoded by SCLAV4534.
- NMN C11H14N2O8P [extracellular] => NMN C11H14N2O8P [cytoplasm]. Rxn1111, no gene assigned.
- Sodium [extracellular] + pnto_R [extracellular] => pnto_R [cytoplasm] + Sodium [cytoplasm]. Rxn1113, no gene assigned.
- pnto_R [extracellular] <=> pnto_R [cytoplasm]. Rxn1255, no gene assigned.
- H+ [extracellular] + Shikimate [extracellular] => H+ [cytoplasm] + Shikimate [cytoplasm]. Rxn1114, no gene assigned.
- Shikimate [extracellular] <=> Shikimate [cytoplasm]. Rxn1263, no gene assigned.

Subsystem: Transport reactions